A KEGG module

## Required orthologs, block by block
1) AraC family transcriptional regulator, mar-sox-rob regulon activator (marA, K13632) Genes: E. coli marA.
2) small regulatory RNA MicF (micF, K18513) Genes: E. coli micF.
3) outer membrane pore protein F (ompF, K09476) Genes: E. coli ompF.

## Logical definition
K13632 K18513 K09476

This module is Multidrug resistance, repression of porin OmpF.
KEGG module M00746
Type: Signature module
